MNXR168911: reaction in the MetaNetX namespace

Reaction: [HPr protein]-L-serine (MNXM1090329) + ATP (MNXM3) = [HPr protein]-O-phospho-L-serine (MNXM1090330) + ADP (MNXM40333)
Not balanced or not checked.

The same reaction in each source database:
- Rhea 46600: [HPr protein]-L-serine + ATP = [HPr protein]-O-phospho-L-serine + ADP + H(+)
